MNXR151223: 3-oxo-lignoceroyl-CoA reductase

Reaction: 3-oxotetracosanoyl-CoA (MNXM1103371) + H(+) (MNXM1) + NADPH (MNXM738702) = NADP(+) (MNXM5) + (3R)-hydroxytetracosanoyl-CoA (MNXM734899)
Mass and charge balanced.
EC numbers: 1.1.1.-; 1.1.1.330 (very-long-chain 3-oxoacyl-CoA reductase)

The same reaction in each source database:
- MetaCyc RXN-13300: (3R)-3-hydroxylignoceroyl-CoA + NADP+ <= 3-oxolignoceroyl-CoA + NADPH + H+
- Rhea 39195: 3-oxotetracosanoyl-CoA + NADPH + H(+) = (3R)-hydroxytetracosanoyl-CoA + NADP(+)
- ModelSEED rxn23535 (3-oxo-lignoceroyl-CoA reductase; RXN-13300.c): NADP + (3R)-3-hydroxy-lignoceroyl-CoA = NADPH + H+ + 3-oxo-lignoceroyl-CoA
- ModelSEED rxn23563 (3-oxo-lignoceroyl-CoA reductase; RXN-13300.v): NADP + (3R)-3-hydroxy-lignoceroyl-CoA = NADPH + H+ + 3-oxo-lignoceroyl-CoA
